Automatic matches of the figure's words to Homo sapiens gene names (unchecked): SRC, GNAL, SI
Automatic matches of the figure's words to Mus musculus gene names (unchecked): Src, gp, ras, Gnal

Caption: C-srcregulating primordial follicle activation and growth through PI3K → PKC → MAPK signaling pathway
Paper: The proto-oncogene c-src is involved in primordial follicle activation through the PI3K, PKC and MAPK signaling pathways. Xiao-Yu Du, et al. Reprod Biol Endocrinol. 2012;10:58-58. PMC3444437, F9
Pathway figure: C-srcregulating primordial follicle activation and growth through PI3K → PKC → MAPK signaling pathway
